Nelfinavir mesylate
KEGG compound C08091
Also called: Nelfinavir mesilate

Properties:
Formula: C32H45N3O4S. CH4SO3
Exact mass: 663.3012
Mol weight: 663.8881

Comment:
Same as: D00899

Cross-references:
CAS: 159989-65-8
PubChem: 10291
ChEBI: 7497
NIKKAJI: J710.192I
